L-proline biosynthesis in Rhodopseudomonas palustris (strain TIE-1)

Class: Amino-acid biosynthesis

Sub-pathway: L-glutamate 5-semialdehyde from L-glutamate
Step 1 of 2: Glutamate 5-kinase, gene proB (Rpal_0158), UniProt B3Q732, EC 2.7.2.11
  L-glutamate + ATP = L-glutamyl 5-phosphate + ADP [RHEA:14877]
  Location: Cytoplasm
  Function: Catalyzes the transfer of a phosphate group to glutamate to form L-glutamate 5-phosphate.
  Evidence for the pathway: by sequence model
Step 2 of 2: Gamma-glutamyl phosphate reductase, gene proA (Rpal_0159), UniProt B3Q733, EC 1.2.1.41
  L-glutamate 5-semialdehyde + phosphate + NADP(+) = L-glutamyl 5-phosphate + NADPH + H(+) [RHEA:19541]
  Location: Cytoplasm
  Function: Catalyzes the NADPH-dependent reduction of L-glutamate 5-phosphate into L-glutamate 5-semialdehyde and phosphate. The product spontaneously undergoes cyclization to form 1-pyrroline-5-carboxylate.
  Evidence for the pathway: by sequence model
